A human disease entry

## Genes
POLE (DNA polymerase epsilon, catalytic subunit)

## Pathways
DNA replication (hsa03030)
Base excision repair (hsa03410)

## Networks
Base excision repair (nt06504)
DNA replication (nt06509)

This disease is IMAGE-I syndrome.
KEGG disease H02369
Category: Congenital malformation

IMAGE-I syndrome is a rare autosomal recessive disorder characterized by intrauterine growth retardation, metaphyseal dysplasia, adrenal hypoplasia congenita, genital anomalies, and immunodeficiency. It has been reported that mutations in POLE cause IMAGE-I. POLE encodes the catalytic subunit of DNA polymerase epsilon.

## Parent group
Immunodeficiency associated with DNA repair defects
Disorders of adaptive immunity
Primary immunodeficiency disease
IMAGE syndrome

## Classification
Human diseases in ICD-11 classification > 20 Developmental anomalies > Multiple developmental anomalies or syndromes > LD2F  Syndromes with multiple structural anomalies, without predominant body system involvement
Pathway-based classification of diseases > Replication and repair > nt06509  DNA replication
Pathway-based classification of diseases > Replication and repair > nt06504  Base excision repair

## Cross-references
ICD-11: LD2F.1Y
OMIM: 618336

## References
Logan CV et al. DNA Polymerase Epsilon Deficiency Causes IMAGe Syndrome with Variable Immunodeficiency. Am J Hum Genet 103:1038-1044 (2018) doi:10.1016/j.ajhg.2018.10.024
Tan TY et al. Two sisters with IMAGe syndrome: cytomegalic adrenal histopathology, support for autosomal recessive inheritance and literature review. Am J Med Genet A 140:1778-84 (2006) doi:10.1002/ajmg.a.31365
